Ortholog: outer membrane lipoprotein LolB
KEGG ortholog K02494
Symbol: lolB

Functional classification:
- KEGG Orthology (KO) > Not Included in Pathway or Brite > Unclassified: signaling and cellular processes > Structural proteins

Genes in model organisms:
- Escherichia coli K-12 MG1655: lolB
- Pseudomonas aeruginosa PAO1: PA4668

Cross-references:
- COG: COG3017

References:
- Matsuyama S et al. A novel outer membrane lipoprotein, LolB (HemM), involved in the LolA (p20)-dependent localization of lipoproteins to the outer membrane of Escherichia coli. EMBO J 16:6947-55 (1997) PMID:9384574
